Automatic matches of the figure's words to Homo sapiens gene names (unchecked): UCA1, SP1, EZH2, CCND1
Automatic matches of the figure's words to Mus musculus gene names (unchecked): Sp1, Ezh2, Ccnd1

Caption: Schematic diagram illustrating signaling of EZH2 and its upstream activator and its downstream effectors in GC. SP1 directly binds to the core promoter of UCA1 so that it activates the expression of UCA1. UCA1 directly interacts with EZH2 and increase the expression of EZH2, which affects the activation of AKT/GSK-3B/cyclin D1 axis. EZH2 could also physically interact with the cyclin D1 promoter to promote the expression of cyclin D1. In addition, P-AKT could indirectly influence the expression of EZH2 so as to form a positive feedback loop with EZH2. With the accumulation of cyclin D1, G1/S transition was activated to promote cell proliferation and cancer progression
Paper: Long noncoding RNA UCA1 induced by SP1 promotes cell proliferation via recruiting EZH2 and activating AKT pathway in gastric cancer. Zhen-Qiang Wang, et al. Cell Death Dis. 2017 Jun;8(6):e2839. PMC5520878, F8
Pathway figure: Schematic diagram illustrating signaling of EZH2 and its upstream activator and its downstream effectors in GC
